Possible Homo sapiens genes, matched automatically to the figure's text: CES1, CES2, BCHE, TDP1, NFKB1, XRCC1, TOP1, UGT1A1, UGT1A3, UGT1A9, ABCC2, ABCB1, ABCG2

Caption: Reproduced with kind permission from PharmGKB and Stanford University [].
Paper: Irinotecan pharmacogenomics. Sharon Marsh, et al. Pharmacogenomics. ;11(7):1003-1010. PMC2927346, F1
Pathway figure: Irinotecan pharmacogenomics
